Butanoate metabolism in Corynebacterium striatum
Subsystem of iCstrKCNa01FB23 (BioModels MODEL2304270005), a genome-scale metabolic model of Corynebacterium striatum. It holds 14 reactions and 21 genes.

1. 4-aminobutyrate transaminase (ABTA), EC 2.6.1.19
   4-Aminobutanoate + 2-Oxoglutarate → L-Glutamate + Succinic semialdehyde  (cytosol)
   Genes: WP_086891876

2. Gamma-hydroxybutyrate dehydrogenase (NADH) (GHBDHx), EC 1.1.1.61
   H+ + NADH + Succinic semialdehyde ⇌ Gamma-hydroxybutyrate + NAD+  (cytosol)

3. Gamma-hydroxybutyrate dehydrogenase (NADPH) (GHBDHy), EC 1.1.1.-, 1.1.1.
   H+ + NADPH + Succinic semialdehyde ⇌ Gamma-hydroxybutyrate + NADP+  (cytosol)
   Genes: WP_086892125

4. Succinate-semialdehyde dehydrogenase (NAD) (SSALx), EC 1.2.1.24
   H2O + NAD+ + Succinic semialdehyde → 2 H+ + NADH + Succinate  (cytosol)
   Genes: WP_086890505 or WP_086890509 or WP_086891871 or (WP_086890337 and WP_086891667)

5. Succinyl-CoA:acetate CoA transferase (SUCOAACTr), EC 2.8.3.18
   Acetate + Succinyl-CoA ⇌ Acetyl-CoA + Succinate  (cytosol)
   Genes: WP_086890773

6. Acetyl-CoA C-acetyltransferase (ACACT1r), EC 2.3.1.9
   2 Acetyl-CoA ⇌ Acetoacetyl-CoA + CoA  (cytosol)
   Genes: WP_086890533 or WP_086890755 or WP_086891914

7. 3-hydroxyacyl-CoA dehydrogenase (acetoacetyl-CoA) (HACD1), EC 1.1.1.35
   Acetoacetyl-CoA + H+ + NADH ⇌ (S)-3-Hydroxybutanoyl-CoA + NAD+  (cytosol)
   Genes: WP_049146698

8. 3-hydroxyacyl-CoA dehydratase (3-hydroxybutanoyl-CoA) (ECOAH1), EC 4.2.1.55
   (S)-3-Hydroxybutanoyl-CoA ⇌ Crotonoyl-CoA + H2O  (cytosol)
   Genes: WP_049146700 or WP_049146705 or WP_086890687

9. 3-ketoacyl-CoA thiolase (KAT1), EC 2.3.1.9
   Acetoacetyl-CoA + CoA → 2 Acetyl-CoA  (cytosol)
   Genes: WP_086890755

10. Succinate-semialdehyde dehydrogenase (NADP) (SSALy), EC 1.2.1.79
   H2O + NADP+ + Succinic semialdehyde → 2 H+ + NADPH + Succinate  (cytosol)
   Genes: WP_086890337 or WP_086890505 or WP_086890509 or WP_086891667 or WP_086891871 or (WP_086890337 and WP_086891667)

11. Succinyl-coA reductase (NADPH) (SSCOARy), EC 1.2.1.76
   H+ + NADPH + Succinyl-CoA ⇌ CoA + NADP+ + Succinic semialdehyde  (cytosol)
   Genes: WP_086890505

12. Acetolactate synthase (ACLS), EC 2.2.1.6
   H+ + 2 Pyruvate → (S)-2-Acetolactate + CO2  (cytosol)
   Genes: WP_049160175 or WP_086891865 or (WP_049160175 and WP_086891507)

13. Acetolactate decarboxylase (ACLDC), EC 4.1.1.5
   (S)-2-Acetolactate + H+ → CO2 + R Acetoin  (cytosol)
   Genes: WP_086891931

14. Pyruvate formate lyase (PFL), EC 2.3.1.54
   CoA + Pyruvate → Acetyl-CoA + Formate  (cytosol)
   Genes: WP_086890807 or WP_086890809 or (WP_086890807 and WP_086890809)